# Arsk, arylsulfatase family, member K (Rattus norvegicus)

Lipid-related gene in the LIPID MAPS Proteome Database (LMP013528). Gene ID 365619. UniProt Q32KJ2.

Synonyms: RGD1310182;
Map Location: 2q11
EC Number: 3.1.6.-
Reactome pathways: Glycosphingolipid metabolism; Metabolism; Metabolism of lipids and lipoproteins; Metabolism of proteins; PTM: gamma carboxylation, hypusine formation and arylsulfatase activation; Post-translational protein modification; Sphingolipid metabolism; The activation of arylsulfatases
GO function: metal ion binding (IEA); sulfuric ester hydrolase activity (IEA)
GO component: extracellular region (IEA)
Domains: Alkaline phosphatase-like, alpha/beta/alpha; Alkaline-phosphatase-like, core domain; Sulfatase